MetaCyc pathway: orcinol degradation

4 reactions in ModelSEED biochemistry, ordered through shared intermediates.

1. rxn02031 | orcinol,NADH:oxygen oxidoreductase (2-hydroxylating) | NADH + O2 + H+ + Orcinol => H2O + NAD + 2,3,5-Trihydroxytoluene | EC 1.14.13.6
2. rxn20706 | R305-RXN.c | O2 + 2,3,5-Trihydroxytoluene => H+ + 2,4,6-trioxoheptanoate
3. rxn20707 | R306-RXN.c | H2O + 2,4,6-trioxoheptanoate => Acetate + H+ + Acetylpyruvate | dG'0 -14.6 +/- 0.4 kcal/mol (eQuilibrator)
4. rxn00233 | 2,4-dioxopentanoate acetylhydrolase | H2O + Acetylpyruvate => Pyruvate + Acetate + H+ | EC 3.7.1.6; dG'0 -13.8 +/- 0.5 kcal/mol (eQuilibrator)

Classes: Aromatic Compound Degradation; Degradation/Utilization/Assimilation